Pathway: dTMP biosynthesis via salvage pathway
Organism: Burkholderia mallei (strain ATCC 23344)

Class: Pyrimidine metabolism

Sub-pathway: dTMP from thymine
Step 1 of 2: Thymidine phosphorylase, gene deoA (BMAA0114), UniProt Q62EC5, EC 2.4.2.4
  thymidine + phosphate = 2-deoxy-alpha-D-ribose 1-phosphate + thymine [RHEA:16037]
  Function: The enzymes which catalyze the reversible phosphorolysis of pyrimidine nucleosides are involved in the degradation of these compounds and in their utilization as carbon and energy sources, or in the rescue of pyrimidine bases for nucleotide synthesis.
  Evidence for the pathway: by sequence model
